Scn7a (MGI:MGI:102965)
Organism: Mus musculus
Type: Gene Ontology causal activity model

Annotated activities:
- Scn7a acts causally upstream of or within response to bacterium [expression pattern: PMID 23012479]
- Scn7a acts causally upstream of or within sodium ion homeostasis (occurs in glial cell; occurs in subfornical organ) [direct assay: PMID 16223844]
- Scn7a has sodium channel activity; occurs in glial cell; occurs in subfornical organ [direct assay: PMID 16223844]
Other statements:
- Scn7a (located in glial cell projection (part of subfornical organ)) [direct assay: PMID 16223844]
- Scn7a (located in plasma membrane (part of subfornical organ; part of glial cell)) [direct assay: PMID 16223844]
- sodium ion homeostasis (occurs in subfornical organ) [mutant phenotype: PMID 16223844]